Ethanol (part 9 of 16)
Mus musculus, Comparative Toxicogenomics Database, MeSH D000431

- allyl sulfide inhibits the reaction [[ethylene dichloride co-treated with Ethanol] results in increased expression of NFE2L2 protein] (PMID 37150348)
- [Carbon Tetrachloride co-treated with Ethanol] results in increased expression of NFE2L2 mRNA (PMID 30517762)
- diallyl disulfide inhibits the reaction [Ethanol affects the expression of NFE2L2 protein] (PMID 35526736)
- Ethanol inhibits the reaction [NFE2L2 gene mutant form results in increased expression of PPARA protein] (PMID 28131861)
- Ethanol promotes the reaction [Dietary Fats results in decreased expression of NFE2L2 protein] (PMID 35863473)
- Ethanol promotes the reaction [ethylene dichloride results in increased expression of NFE2L2 mRNA] (PMID 30664321)
- Ethanol results in increased expression of and affects the localization of NFE2L2 protein (PMID 25449124)
- [ethylene dichloride co-treated with Ethanol] results in increased expression of NFE2L2 mRNA (PMID 37150348)
- [ethylene dichloride co-treated with Ethanol] results in increased expression of NFE2L2 protein (PMID 30664321, 37150348)
- NFE2L2 affects the reaction [tetramethylpyrazine inhibits the reaction [Ethanol results in decreased expression of PPARA mRNA]] (PMID 27837167)
- NFE2L2 affects the reaction [tetramethylpyrazine inhibits the reaction [Ethanol results in decreased expression of PPARA protein]] (PMID 27837167)
- NFE2L2 affects the reaction [tetramethylpyrazine inhibits the reaction [Ethanol results in increased expression of RELA protein]] (PMID 27837167)
- NFE2L2 affects the reaction [tetramethylpyrazine inhibits the reaction [Ethanol results in increased expression of SREBF1 mRNA]] (PMID 27837167)
- NFE2L2 affects the reaction [tetramethylpyrazine inhibits the reaction [Ethanol results in increased expression of SREBF1 protein]] (PMID 27837167)
- NFE2L2 affects the reaction [tetramethylpyrazine inhibits the reaction [Ethanol results in increased expression of TNF protein]] (PMID 27837167)
- NFE2L2 gene mutant form inhibits the reaction [Ethanol results in increased expression of PPARA protein] (PMID 34116071)
- NFE2L2 gene mutant form inhibits the reaction [Ethanol results in increased expression of PPARG protein] (PMID 34116071)
- NFE2L2 gene mutant form promotes the reaction [Ethanol results in increased cleavage of PARP1 protein] (PMID 34116071)
- NFE2L2 gene mutant form results in increased susceptibility to Ethanol (PMID 34116071)
- NFE2L2 protein affects the reaction [Ethanol results in increased abundance of Fatty Acids, Nonesterified] (PMID 22627062)
- NFE2L2 protein affects the reaction [Ethanol results in increased abundance of Triglycerides] (PMID 22627062)
- NFE2L2 protein affects the reaction [Ethanol results in increased expression of SREBF1 mRNA] (PMID 22627062)
- NFE2L2 protein affects the susceptibility to Ethanol (PMID 22627062, 30248482)
- [Plant Extracts co-treated with Ethanol] results in increased expression of and affects the localization of NFE2L2 protein (PMID 25449124)
- pyrazolanthrone inhibits the reaction [[Plant Extracts co-treated with Ethanol] results in increased expression of and affects the localization of NFE2L2 protein] (PMID 25449124)
- SB 203580 promotes the reaction [[Plant Extracts co-treated with Ethanol] results in increased expression of and affects the localization of NFE2L2 protein] (PMID 25449124)
- Silymarin inhibits the reaction [Ethanol results in decreased expression of NFE2L2 mRNA] (PMID 39862944)
- Silymarin inhibits the reaction [Ethanol results in decreased expression of NFE2L2 protein] (PMID 39862944)
- timosaponin B-II inhibits the reaction [Ethanol results in decreased expression of NFE2L2 mRNA] (PMID 39862944)
- timosaponin B-II inhibits the reaction [Ethanol results in decreased expression of NFE2L2 protein] (PMID 39862944)
- Ethanol affects the expression of and affects the splicing of NFIB mRNA (PMID 30319688)
- Ethanol promotes the reaction [Dietary Fats results in increased expression of NFKB1 mRNA] (PMID 35863473)
- diallyl disulfide inhibits the reaction [[Ethanol co-treated with Lipopolysaccharides] results in increased expression of NFKBIA protein modified form] (PMID 35526736)
- diallyl disulfide inhibits the reaction [Ethanol results in increased expression of NFKBIA protein modified form] (PMID 35526736)
- [Ethanol co-treated with Lipopolysaccharides] results in increased expression of NFKBIA protein modified form (PMID 35526736)
- 1-(quinoxalin-6-ylcarbonyl)piperidine inhibits the reaction [Ethanol results in decreased expression of NGF protein] (PMID 35181401)
- NIN protein affects the susceptibility to Ethanol (PMID 26948279)
- Ethanol affects the expression of and affects the splicing of NISCH mRNA (PMID 30319688)
- NLRC5 promotes the reaction [Ethanol results in decreased expression of PPARA mRNA] (PMID 36708882)
- NLRC5 promotes the reaction [Ethanol results in decreased expression of PPARA protein] (PMID 36708882)
- NLRC5 promotes the reaction [Ethanol results in increased expression of SREBF1 mRNA] (PMID 36708882)
- NLRC5 promotes the reaction [Ethanol results in increased expression of SREBF1 protein] (PMID 36708882)
- allyl sulfide inhibits the reaction [[ethylene dichloride co-treated with Ethanol] results in increased expression of NLRP3 protein] (PMID 37150348)
- diallyl disulfide inhibits the reaction [[Ethanol co-treated with Lipopolysaccharides] results in increased expression of NLRP3 protein] (PMID 35526736)
- diallyl disulfide inhibits the reaction [Ethanol results in increased expression of NLRP3 protein] (PMID 35526736)
- [Ethanol co-treated with High Fructose Corn Syrup co-treated with lard] results in increased expression of NLRP3 protein (PMID 37054933)
- [Ethanol co-treated with Lipopolysaccharides] results in increased expression of NLRP3 protein (PMID 35526736)
- [ethylene dichloride co-treated with Ethanol] results in increased expression of NLRP3 protein (PMID 37150348)
- m-trifluoromethyl-diphenyl diselenide inhibits the reaction [[Ethanol co-treated with High Fructose Corn Syrup co-treated with lard] results in increased expression of NLRP3 protein] (PMID 37054933)
- rhoifolin inhibits the reaction [Ethanol results in increased expression of NLRP3 protein] (PMID 35685625)
- [Carbon Tetrachloride co-treated with Ethanol] results in decreased expression of NLRP6 mRNA (PMID 30517762)
- [Carbon Tetrachloride co-treated with Ethanol] results in decreased expression of NLRX1 mRNA (PMID 30517762)
- [Carbon Tetrachloride co-treated with Ethanol] results in increased expression of NOL3 mRNA (PMID 30517762)
- Ethanol affects the expression of and affects the splicing of NOMO1 mRNA (PMID 30319688)
- Ethanol affects the expression of and affects the splicing of NOS1 mRNA (PMID 30319688)
- NOS1 gene mutant form results in increased susceptibility to Ethanol (PMID 25511929)
- NOS1 protein results in decreased susceptibility to Ethanol (PMID 19442832)
- 5-aminoisoquinolinone inhibits the reaction [Ethanol results in increased expression of NOS2 mRNA] (PMID 27984176)
- allyl sulfide inhibits the reaction [[ethylene dichloride co-treated with Ethanol] results in increased expression of NOS2 protein] (PMID 37150348)
- costunolide inhibits the reaction [Ethanol results in increased expression of NOS2 protein] (PMID 26970604)
- dehydrocostus lactone inhibits the reaction [Ethanol results in increased expression of NOS2 protein] (PMID 26970604)
- diallyl disulfide inhibits the reaction [[Ethanol co-treated with Lipopolysaccharides] results in increased expression of NOS2 protein] (PMID 35526736)
- diallyl disulfide inhibits the reaction [Ethanol results in increased expression of NOS2 protein] (PMID 35526736)
- [Ethanol co-treated with High Fructose Corn Syrup co-treated with lard] results in increased expression of NOS2 protein (PMID 37054933)
- [Ethanol co-treated with Lipopolysaccharides] results in increased expression of NOS2 protein (PMID 35526736)
- [Ethanol co-treated with Thioacetamide] results in increased expression of NOS2 mRNA (PMID 21863215)
- Ethanol inhibits the reaction [Lipopolysaccharides results in increased expression of NOS2 protein] (PMID 18281171)
- Ethanol promotes the reaction [lipopolysaccharide, E coli O55-B5 results in increased activity of NOS2 protein] (PMID 33516661)
- [ethylene dichloride co-treated with Ethanol] results in increased expression of NOS2 protein (PMID 37150348)
- m-trifluoromethyl-diphenyl diselenide inhibits the reaction [[Ethanol co-treated with High Fructose Corn Syrup co-treated with lard] results in increased expression of NOS2 protein] (PMID 37054933)
- N-(oxo-5,6-dihydrophenanthridin-2-yl)-N,N-dimethylacetamide hydrochloride inhibits the reaction [Ethanol results in increased expression of NOS2 mRNA] (PMID 27984176)
- PARP1 protein affects the reaction [Ethanol results in increased expression of NOS2 mRNA] (PMID 27984176)
- SOD2 protein affects the reaction [Ethanol results in increased expression of NOS2 protein] (PMID 20016022)
- SOD2 protein inhibits the reaction [Ethanol results in increased expression of NOS2 protein] (PMID 19063909)
- sodium propionate inhibits the reaction [Ethanol results in increased expression of NOS2 mRNA] (PMID 35639301)
- TLR4 gene mutant form inhibits the reaction [Ethanol results in increased expression of NOS2 protein] (PMID 23500890)
- sodium propionate inhibits the reaction [Ethanol results in increased expression of NOX1 mRNA] (PMID 35639301)
- allyl sulfide inhibits the reaction [[ethylene dichloride co-treated with Ethanol] results in increased expression of NOX4 protein] (PMID 37150348)
- [ethylene dichloride co-treated with Ethanol] results in increased expression of NOX4 protein (PMID 37150348)
- [Carbon Tetrachloride co-treated with Ethanol] results in increased expression of NPC2 mRNA (PMID 30517762)
- Ethanol promotes the reaction [Mirtazapine results in increased expression of NPPB mRNA] (PMID 35066094)
- Ethanol affects the expression of and affects the splicing of NPTN mRNA (PMID 30319688)
- diallyl disulfide inhibits the reaction [Ethanol results in increased expression of NQO1 protein] (PMID 35526736)
- Silymarin inhibits the reaction [Ethanol results in decreased expression of NQO1 mRNA] (PMID 39862944)
- Silymarin inhibits the reaction [Ethanol results in decreased expression of NQO1 protein] (PMID 39862944)
- timosaponin B-II inhibits the reaction [Ethanol results in decreased expression of NQO1 mRNA] (PMID 39862944)
- timosaponin B-II inhibits the reaction [Ethanol results in decreased expression of NQO1 protein] (PMID 39862944)
- withaferin A inhibits the reaction [Ethanol results in increased expression of NQO1 mRNA] (PMID 34995708)
- Ethanol promotes the reaction [NR1H4 gene mutant form results in decreased expression of NR0B2 mRNA] (PMID 25460735)
- NR1H4 gene mutant form inhibits the reaction [Ethanol results in increased expression of SOD2 mRNA] (PMID 25460735)
- NR1H4 gene mutant form promotes the reaction [Ethanol results in increased expression of SQSTM1 protein] (PMID 25460735)
- NR1H4 gene mutant form results in increased susceptibility to Ethanol (PMID 25460735)
- [perfluorooctane sulfonic acid co-treated with Ethanol] results in increased expression of NR1I2 mRNA (PMID 40347464)
- NR1I3 protein affects the susceptibility to [Polyphenols results in decreased susceptibility to Ethanol] (PMID 24498295)
- [perfluorooctane sulfonic acid co-treated with Ethanol] results in increased expression of NR1I3 mRNA (PMID 40347464)
- allyl sulfide inhibits the reaction [[ethylene dichloride co-treated with Ethanol] results in increased expression of NR3C1 protein] (PMID 37150348)
- Ethanol promotes the reaction [NR3C1 protein binds to SGK1 promoter] (PMID 23991167)
- [ethylene dichloride co-treated with Ethanol] results in increased expression of NR3C1 mRNA (PMID 37150348)
- [ethylene dichloride co-treated with Ethanol] results in increased expression of NR3C1 protein (PMID 37150348)
- Ethanol affects the expression of and affects the splicing of NRIP3 mRNA (PMID 30319688)
- Ethanol affects the expression of and affects the splicing of NRP2 mRNA (PMID 30319688)
- Ethanol affects the expression of and affects the splicing of NRXN1 mRNA (PMID 30319688)
- Ethanol affects the expression of and affects the splicing of NRXN2 mRNA (PMID 30319688)
- Ethanol affects the expression of and affects the splicing of NRXN3 mRNA (PMID 30319688)
- Ethanol affects the expression of and affects the splicing of NSF mRNA (PMID 30319688)
- Ethanol affects the expression of and affects the splicing of NSG1 mRNA (PMID 30319688)
- Ethanol affects the expression of and affects the splicing of NSMF mRNA (PMID 30319688)
- [Carbon Tetrachloride co-treated with Ethanol] results in increased expression of NT5E mRNA (PMID 30517762)
- Ethanol affects the expression of and affects the splicing of NTM mRNA (PMID 30319688)
- 1-(quinoxalin-6-ylcarbonyl)piperidine inhibits the reaction [Ethanol results in decreased expression of NTRK2 protein] (PMID 35181401)
- Ethanol affects the expression of and affects the splicing of NTRK2 mRNA (PMID 30319688)
- [Ethanol co-treated with High Fructose Corn Syrup co-treated with lard] results in decreased expression of NTRK2 protein (PMID 37054933)
- Ethanol promotes the reaction [Dietary Fats results in decreased expression of NTRK2 mRNA] (PMID 35863473)
- Ethanol promotes the reaction [Dietary Fats results in increased phosphorylation of NTRK2 protein] (PMID 35863473)
- m-trifluoromethyl-diphenyl diselenide inhibits the reaction [[Ethanol co-treated with High Fructose Corn Syrup co-treated with lard] results in decreased expression of NTRK2 protein] (PMID 37054933)
- Ethanol affects the expression of and affects the splicing of NUCKS1 mRNA (PMID 30319688)
- Ethanol affects the expression of and affects the splicing of NUDCD3 mRNA (PMID 30319688)
- Ethanol affects the expression of and affects the splicing of NUDT16 mRNA (PMID 30319688)
- [Carbon Tetrachloride co-treated with Ethanol] results in decreased expression of OBP2A mRNA (PMID 30517762)
- [ethylene dichloride co-treated with Ethanol] results in decreased expression of OCLN mRNA (PMID 30664321)
- [ethylene dichloride co-treated with Ethanol] results in decreased expression of OCLN protein (PMID 30664321)
- kaempferol inhibits the reaction [Ethanol results in decreased expression of OCLN protein] (PMID 31785310)
- [lipopolysaccharide, E coli O55-B5 co-treated with Ethanol] results in decreased expression of OCLN protein (PMID 33516661)
- sodium propionate inhibits the reaction [Ethanol results in decreased expression of OCLN protein] (PMID 35639301)
- OGG1 mutant form results in increased susceptibility to Ethanol (PMID 25354798)
- phenyl-N-tert-butylnitrone inhibits the reaction [OGG1 mutant form results in increased susceptibility to Ethanol] (PMID 25354798)
- OPRM1 protein affects the susceptibility to Ethanol (PMID 10803207)
- Ethanol affects the expression of and affects the splicing of OS9 mRNA (PMID 30319688)
- Ethanol affects the expression of and affects the splicing of OTUD6B mRNA (PMID 30319688)
- Ethanol affects the expression of and affects the splicing of OXCT1 mRNA (PMID 30319688)
- Ethanol affects the expression of and affects the splicing of OXR1 mRNA (PMID 30319688)
- [Carbon Tetrachloride co-treated with Ethanol] results in increased expression of P2RY14 mRNA (PMID 30517762)
- [Carbon Tetrachloride co-treated with Ethanol] results in decreased expression of P2RY2 mRNA (PMID 30517762)
- [Carbon Tetrachloride co-treated with Ethanol] results in decreased expression of P2RY4 mRNA (PMID 30517762)
- [Carbon Tetrachloride co-treated with Ethanol] results in increased expression of P2RY6 mRNA (PMID 30517762)
- [Carbon Tetrachloride co-treated with Ethanol] results in increased expression of P4HA1 mRNA (PMID 30517762)
- Ethanol affects the expression of and affects the splicing of PAFAH1B2 mRNA (PMID 30319688)
- [Carbon Tetrachloride co-treated with Ethanol] results in increased expression of PAFAH1B3 mRNA (PMID 30517762)
- Ethanol affects the expression of and affects the splicing of PAIP2B mRNA (PMID 30319688)
- [Carbon Tetrachloride co-treated with Ethanol] results in increased expression of PANX1 mRNA (PMID 30517762)
- 5-aminoisoquinolinone inhibits the reaction [Ethanol results in increased activity of PARP1 protein] (PMID 27984176)
- dioscin inhibits the reaction [Ethanol results in increased expression of PARP1 protein] (PMID 24146112)
- friedelin inhibits the reaction [Ethanol results in increased expression of PARP1 protein] (PMID 37939858)
- glutinol inhibits the reaction [Ethanol results in increased expression of PARP1 protein] (PMID 37939858)
- N-(oxo-5,6-dihydrophenanthridin-2-yl)-N,N-dimethylacetamide hydrochloride inhibits the reaction [Ethanol results in increased activity of PARP1 protein] (PMID 27984176)
- PARP1 protein affects the reaction [Ethanol results in increased expression of SREBF1 mRNA] (PMID 27984176)
- PARP1 protein affects the reaction [Ethanol results in increased expression of TNF mRNA] (PMID 27984176)
- [Carbon Tetrachloride co-treated with Ethanol] results in increased expression of PBK mRNA (PMID 30517762)
- Ethanol affects the expression of and affects the splicing of PCCB mRNA (PMID 30319688)
- Ethanol affects the expression of and affects the splicing of PCDH8 mRNA (PMID 30319688)
- Ethanol affects the expression of and affects the splicing of PCDHGA8 mRNA (PMID 30319688)
- costunolide inhibits the reaction [Ethanol results in decreased expression of PCNA protein] (PMID 26970604)
- Omeprazole inhibits the reaction [Ethanol results in decreased expression of PCNA protein] (PMID 26970604)
- Ethanol affects the expression of and affects the splicing of PCP4L1 mRNA (PMID 30319688)
- Ethanol affects the expression of and affects the splicing of PCYOX1 mRNA (PMID 30319688)
- [Carbon Tetrachloride co-treated with Ethanol] results in decreased expression of PDCD4 mRNA (PMID 30517762)
- [Carbon Tetrachloride co-treated with Ethanol] results in increased expression of PDE1A mRNA (PMID 30517762)
- Ethanol affects the expression of and affects the splicing of PDE1B mRNA (PMID 30319688)
- [Carbon Tetrachloride co-treated with Ethanol] results in increased expression of PDE5A mRNA (PMID 30517762)
- Ethanol affects the expression of and affects the splicing of PDE7B mRNA (PMID 30319688)
- Ethanol affects the expression of and affects the splicing of PDGFA mRNA (PMID 30319688)
- Ethanol affects the expression of and affects the splicing of PDHB mRNA (PMID 30319688)
- Ethanol affects the expression of and affects the splicing of PDIA3 mRNA (PMID 30319688)
- [Carbon Tetrachloride co-treated with Ethanol] results in increased expression of PDLIM2 mRNA (PMID 30517762)
- Ethanol affects the expression of and affects the splicing of PDXK mRNA (PMID 30319688)
- Ethanol affects the expression of and affects the splicing of PEBP1 mRNA (PMID 30319688)
- Ethanol affects the expression of and affects the splicing of PENK mRNA (PMID 30319688)
- PER1 gene mutant form inhibits the reaction [Ethanol results in increased abundance of Triglycerides] (PMID 24144995)
- PER1 gene mutant form inhibits the reaction [Ethanol results in increased expression of PPARG mRNA] (PMID 24144995)
- PER1 protein results in increased susceptibility to Ethanol (PMID 24144995)
- [Carbon Tetrachloride co-treated with Ethanol] results in decreased expression of PFKFB1 mRNA (PMID 30517762)
- [Carbon Tetrachloride co-treated with Ethanol] results in increased expression of PFKL mRNA (PMID 30517762)
- Ethanol affects the expression of and affects the splicing of PGAM1 mRNA (PMID 30319688)
- Ethanol affects the expression of and affects the splicing of PHF24 mRNA (PMID 30319688)
- Ethanol affects the expression of and affects the splicing of PI4KA mRNA (PMID 30319688)
- Ethanol affects the expression of and affects the splicing of PID1 mRNA (PMID 30319688)
- Resveratrol promotes the reaction [Ethanol results in increased expression of PIK3C3 mRNA] (PMID 24095927)
- Ethanol affects the expression of and affects the splicing of PIK3CD mRNA (PMID 30319688)
- [Carbon Tetrachloride co-treated with Ethanol] results in increased expression of PIK3CG mRNA (PMID 30517762)
- [Ethanol co-treated with 4-Nitroquinoline-1-oxide] results in increased phosphorylation of PIK3R1 protein (PMID 37406968)
- Ethanol affects the expression of and affects the splicing of PIK3R2 mRNA (PMID 30319688)
- Ethanol affects the expression of and affects the splicing of PIP5K1C mRNA (PMID 30319688)
- Ethanol affects the expression of and affects the splicing of PITPNB mRNA (PMID 30319688)
- Ethanol affects the expression of and affects the splicing of PITPNM2 mRNA (PMID 30319688)
- Ethanol inhibits the reaction [Fish Oils results in decreased expression of PKLR mRNA] (PMID 18620774)
- pirinixic acid inhibits the reaction [Ethanol results in increased expression of PKLR mRNA] (PMID 18620774)
- [Carbon Tetrachloride co-treated with Ethanol] results in increased expression of PLA2G7 mRNA (PMID 30517762)
- Ethanol affects the expression of and affects the splicing of PLAA mRNA (PMID 30319688)
- [Carbon Tetrachloride co-treated with Ethanol] results in increased expression of PLAU mRNA (PMID 30517762)
- Ethanol affects the expression of and affects the splicing of PLEKHA1 mRNA (PMID 30319688)
- Ethanol affects the expression of and affects the splicing of PLEKHB2 mRNA (PMID 30319688)
- Ethanol promotes the reaction [Diethylhexyl Phthalate results in increased expression of PLIN2 mRNA] (PMID 32325186)
- Ethanol results in increased expression of and results in decreased phosphorylation of PLN protein (PMID 23448468)
- ferrostatin-1 inhibits the reaction [Ethanol results in decreased phosphorylation of PLN protein] (PMID 34864093)
- PRKAA2 protein affects the reaction [Ethanol results in increased expression of PLN protein] (PMID 23448468)
- [Carbon Tetrachloride co-treated with Ethanol] results in increased expression of PLOD2 mRNA (PMID 30517762)
- Ethanol affects the expression of and affects the splicing of PNCK mRNA (PMID 30319688)
- Rosiglitazone inhibits the reaction [Ethanol results in increased expression of PNPLA2 mRNA] (PMID 22173916)
- Ethanol affects the expression of and affects the splicing of POLE4 mRNA (PMID 30319688)
- Ethanol affects the expression of and affects the splicing of POR mRNA (PMID 30319688)
- [Carbon Tetrachloride co-treated with Ethanol] results in increased expression of POSTN mRNA (PMID 30517762)
- 5,7-dihydroxy-6-methoxy-2-phenylchromen-4-one inhibits the reaction [Ethanol results in decreased expression of PPARA protein] (PMID 29476730)
- acanthoic acid inhibits the reaction [Ethanol results in decreased expression of PPARA protein] (PMID 28964808)
- allyl sulfide inhibits the reaction [Ethanol results in decreased expression of PPARA protein] (PMID 22138249)
- Berberine inhibits the reaction [Ethanol results in decreased expression of PPARA mRNA] (PMID 25455889)
- [Betaine co-treated with Choline co-treated with Folic Acid co-treated with Methionine co-treated with Vitamin B 12 co-treated with Zinc Sulfate co-treated with Ethanol] results in increased expression of PPARA protein (PMID 20118189)
- Cannabidiol inhibits the reaction [Ethanol results in decreased expression of PPARA mRNA] (PMID 28935932)
- Chlormethiazole inhibits the reaction [Ethanol results in decreased expression of PPARA mRNA] (PMID 24892905)
- Chlormethiazole inhibits the reaction [Ethanol results in decreased expression of PPARA protein] (PMID 24892905)
- Chlormethiazole inhibits the reaction [Ethanol results in increased expression of PPARA protein] (PMID 25162931)
- diallyl disulfide inhibits the reaction [[Ethanol co-treated with Lipopolysaccharides] results in decreased expression of PPARA protein] (PMID 35526736)
- diallyl disulfide inhibits the reaction [Ethanol results in decreased expression of PPARA protein] (PMID 35526736)
- dioscin inhibits the reaction [Ethanol results in decreased expression of PPARA protein] (PMID 24146112)
- [Ethanol co-treated with lipopolysaccharide, Escherichia coli O111 B4] results in decreased expression of PPARA mRNA (PMID 18703563)
- [Ethanol co-treated with Lipopolysaccharides] results in decreased expression of PPARA protein (PMID 35526736)
- [Ethanol co-treated with Zinc] results in increased expression of PPARA mRNA (PMID 19637192)
- Ethanol inhibits the reaction [Fish Oils results in increased expression of PPARA mRNA] (PMID 18620774)
- Ethanol results in decreased expression of and results in decreased activity of PPARA protein (PMID 19637192)
- PPARA gene mutant form results in increased susceptibility to Ethanol (PMID 28131861)
- SPP1 protein affects the reaction [[Ethanol co-treated with lipopolysaccharide, Escherichia coli O111 B4] results in decreased expression of PPARA mRNA] (PMID 18703563)
- tectoridin inhibits the reaction [Ethanol results in decreased expression of PPARA mRNA] (PMID 20637825)
- tetramethylpyrazine inhibits the reaction [Ethanol results in decreased expression of PPARA mRNA] (PMID 27837167)
- tetramethylpyrazine inhibits the reaction [Ethanol results in decreased expression of PPARA protein] (PMID 27837167)
- [Zinc deficiency co-treated with Ethanol] results in decreased expression of PPARA mRNA (PMID 24155903)
- Zinc inhibits the reaction [Ethanol results in decreased expression of and results in decreased activity of PPARA protein] (PMID 19637192)
- PPARD gene mutant form inhibits the reaction [Ethanol affects the localization of PPARGC1A protein] (PMID 27765815)
- PPARD gene mutant form results in increased susceptibility to Ethanol (PMID 23851158)
- [PPARD gene mutant form results in increased susceptibility to Ethanol] which results in increased activity of SREBF1 protein (PMID 23851158)
- acanthoic acid inhibits the reaction [Ethanol results in increased expression of PPARG protein] (PMID 28964808)
- [Dietary Fats co-treated with Cholesterol, Dietary co-treated with Dietary Sucrose co-treated with Fructose co-treated with Ethanol] results in increased expression of PPARG mRNA (PMID 37271273)
- [Dietary Fats co-treated with Cholesterol, Dietary co-treated with Dietary Sucrose co-treated with Fructose co-treated with Ethanol] results in increased expression of PPARG protein (PMID 37271273)
- [Ethanol co-treated with Carbon Tetrachloride co-treated with 4-O-methylhonokiol] results in decreased expression of PPARG mRNA (PMID 28689299)
- [Ethanol co-treated with Diethylhexyl Phthalate] results in increased expression of PPARG mRNA (PMID 32325186)
- [Palmitic Acid co-treated with Ethanol] results in increased expression of PPARG mRNA (PMID 37271273)
- [perfluorooctane sulfonic acid co-treated with Ethanol] results in increased expression of PPARG mRNA (PMID 40347464)
- Resveratrol inhibits the reaction [Ethanol results in increased expression of PPARG mRNA] (PMID 18755807)
- [Rosiglitazone co-treated with Ethanol] results in increased expression of PPARG mRNA (PMID 20007851)
- Rosiglitazone inhibits the reaction [Ethanol results in decreased expression of PPARG mRNA] (PMID 22173916)
- Berberine inhibits the reaction [Ethanol results in decreased expression of PPARGC1A mRNA] (PMID 25455889)
- Chlormethiazole affects the reaction [Ethanol results in decreased expression of PPARGC1A mRNA] (PMID 24892905)
- Chlormethiazole inhibits the reaction [Ethanol results in decreased acetylation of PPARGC1A protein] (PMID 24892905)
- Ethanol promotes the reaction [Dietary Fats results in decreased expression of PPARGC1A protein] (PMID 25549548)
- [Ethanol results in decreased activity of SIRT1 protein] which results in increased acetylation of PPARGC1A protein (PMID 18755807)
- Resveratrol inhibits the reaction [[Ethanol results in decreased activity of SIRT1 protein] which results in increased acetylation of PPARGC1A protein] (PMID 18755807)
- Resveratrol inhibits the reaction [Ethanol results in decreased expression of PPARGC1A mRNA] (PMID 18755807)
- Rosiglitazone inhibits the reaction [Ethanol results in decreased expression of PPARGC1A mRNA] (PMID 20007851)
- Rosiglitazone inhibits the reaction [Ethanol results in increased acetylation of PPARGC1A protein] (PMID 20007851)
- tetrakis(N-methyl-4-pyridiniumyl)porphine manganese(III) complex inhibits the reaction [Ethanol results in decreased expression of PPARGC1A protein] (PMID 28962519)
- [Carbon Tetrachloride co-treated with Ethanol] results in decreased expression of PPARGC1B mRNA (PMID 30517762)
- Ethanol affects the expression of and affects the splicing of PPFIA4 mRNA (PMID 30319688)
- Ethanol affects the expression of and affects the splicing of PPIP5K1 mRNA (PMID 30319688)
- Ethanol affects the expression of and affects the splicing of PPM1H mRNA (PMID 30319688)
- Ethanol affects the expression of and affects the splicing of PPME1 mRNA (PMID 30319688)
- Ethanol affects the expression of and affects the splicing of PPP1R12C mRNA (PMID 30319688)
- Ethanol affects the expression of and affects the splicing of PPP1R15B mRNA (PMID 30319688)
- Ethanol affects the expression of and affects the splicing of PPP1R16B mRNA (PMID 30319688)
- Ethanol affects the expression of and affects the splicing of PPP1R1B mRNA (PMID 30319688)
- Ethanol affects the expression of and affects the splicing of PPP1R9B mRNA (PMID 30319688)
